MNXR201183: reaction in the MetaNetX namespace

Reaction: butanal (MNXM1017) + diphosphate (MNXM11) + NADP(+) (MNXM5) + AMP (MNXM728294) = H(+) (MNXM1) + ATP (MNXM3) + butanoate (MNXM458) + NADPH (MNXM738702)
Mass and charge balanced.
Compounds:
- butanal (MNXM1017; chebi:15743), C4H8O, charge 0, SMILES CCCC=O
- diphosphate (MNXM11; chebi:33019), HO7P2, charge -3, SMILES [H]OP(=O)([O-])OP(=O)([O-])[O-]
- NADP(+) (MNXM5; chebi:58349), C21H25N7O17P3, charge -3, SMILES NC(=O)C1=CC=C[N+]([C@@H]2O[C@H](COP(=O)([O-])OP(=O)([O-])OC[C@H]3O[C@@H](N4C=NC5=C4N=CN=C5N)[C@H](OP(=O)([O-])[O-])[C@@H]3O)[C@@H](O)[C@H]2O)=C1
- AMP (MNXM728294; chebi:456215), C10H12N5O7P, charge -2, SMILES NC1=NC=NC2=C1N=CN2[C@@H]1O[C@H](COP(=O)([O-])[O-])[C@@H](O)[C@H]1O
- H(+) (MNXM1; mnx:PROTON), H, charge 1, SMILES [H+]
- ATP (MNXM3; chebi:30616), C10H12N5O13P3, charge -4, SMILES NC1=NC=NC2=C1N=CN2[C@@H]1O[C@H](COP(=O)([O-])OP(=O)([O-])OP(=O)([O-])[O-])[C@@H](O)[C@H]1O
- butanoate (MNXM458; chebi:17968), C4H7O2, charge -1, SMILES CCCC(=O)[O-]
- NADPH (MNXM738702; chebi:57783), C21H26N7O17P3, charge -4, SMILES NC(=O)C1=CN([C@@H]2O[C@H](COP(=O)([O-])OP(=O)([O-])OC[C@H]3O[C@@H](N4C=NC5=C4N=CN=C5N)[C@H](OP(=O)([O-])[O-])[C@@H]3O)[C@@H](O)[C@H]2O)C=CC1

The same reaction in each source database:
- Rhea 68916: butanoate + NADPH + ATP + H(+) = butanal + AMP + diphosphate + NADP(+)
